RTT109 (SGD:S000003925)
Organism: Saccharomyces cerevisiae S288C
Type: Gene Ontology causal activity model

Annotated activities:
- RTT109 has histone H3 acetyltransferase activity [direct assay: PMID 17272723]
- RTT109 acts in replication-born double-strand break repair via sister chromatid exchange [mutant phenotype: PMID 23357952]
- RTT109 acts in regulation of gene expression (happens during S phase) [mutant phenotype: PMID 26941319]
- RTT109 acts in regulation of transcription by RNA polymerase II (part of cellular response to stress) [mutant phenotype: PMID 19620280]
- RTT109 acts in regulation of double-strand break repair via nonhomologous end joining [mutant phenotype: PMID 18036332]
- RTT109 acts in maintenance of rDNA [genetic interaction: PMID 23593017]
- RTT109 acts in transposable element silencing [mutant phenotype: PMID 11779788]
Other statements:
- RTT109 (located in nucleus) [direct assay: PMID 15282802]